Category: Glutaminyl-peptide cyclotransferase
Organism: Homo sapiens
Source: UniProt family, family

Members (2):
1. QPCT, QPCTL